Complex: Pik3cd-Pik3r2-Sh3kbp1 complex
Organism: Mus musculus
Source: CORUM 5.0

Subunits:
Pik3cd
Pik3r2
Sh3kbp1